Ergosterol biosynthesis in Debaryomyces hansenii (strain ATCC 36239 / CBS 767 / BCRC 21394 / JCM 1990 / NBRC 0083 / IGC 2968) (Yeast) (Torulaspora hansenii)

Class: Steroid metabolism

Sub-pathway: ergosterol from zymosterol
Step 1 of 5: Sterol 24-C-methyltransferase, gene ERG6 (DEHA2D17622g), UniProt Q6BRB7, EC 2.1.1.41
  zymosterol + S-adenosyl-L-methionine = fecosterol + S-adenosyl-L-homocysteine + H(+) [RHEA:21128]
  Function: Catalyzes the methyl transfer from S-adenosyl-methionine to the C-24 of zymosterol to form fecosterol.
